# PDGF receptor alpha - PDGF-CC complex
Organism: Mus musculus
Complex Portal accession: CPX-2912
Also called: PDGFRA-PDGFC heterotetramer; PDGFRA-PDGFC complex; PDGFR alpha - PDGF-CC heterotetramer; PDGFR alpha - PDGF-CC complex; PDGF receptor alpha - PDGF-CC heterotetramer
Assembly: Heterotetramer

Platelet-derived growth factor (PDGF) receptor alpha (PDGFRalpha) that is activated by its bound ligand, PDGF C-chain. PDGFRalpha is a tyrosine-protein kinase that acts as a cell-surface receptor for PDGFC, and its related A- and B-chains, PDGFA (P20033) and PDGFB (P31240). It autophosphorylates on multiple tyrosines upon ligand binding initiating several signalling cascades and phosphorylation of downstream targets. Is a potent mitogen for cells of mesenchymal origin. Plays an essential role in the regulation of embryonic development, cell proliferation, cell migration, survival and chemotaxis. Required for normal skeleton formation during embryonic development, especially for normal development of the craniofacial skeleton and for normal development of the palate. Required for normal skin morphogenesis during embryonic development. Plays an important role in wound healing, where it appears to be involved in three stages: inflammation, proliferation and remodeling. Plays an important role in angiogenesis and blood vessel development. Involved in fibrotic processes, in which transformation of interstitial fibroblasts into myofibroblasts plus collagen deposition occurs. The CUB domain has mitogenic activity in coronary artery smooth muscle cells, suggesting a role beyond the maintenance of the latency of the PDGF domain. In the nucleus, PDGFC seems to have additional function.

Properties: Heterotetramer, consisting of a dimeric ligand, PDGF-CC (CPX-2909), and a receptor, PDGFRalpha, that dimerises upon ligand binding.

Gene Ontology: platelet-derived growth factor receptor binding (GO:0005161); platelet-derived growth factor receptor-alpha signaling pathway (GO:0035790); growth factor activity (GO:0008083); platelet-derived growth factor receptor-ligand complex (GO:1990270); platelet-derived growth factor alpha-receptor activity (GO:0005018); peptidyl-tyrosine autophosphorylation (GO:0038083)

Components:
- Pdgfra (Platelet-derived growth factor receptor alpha, UniProt P26618), 2 copies
- Pdgfc (Platelet-derived growth factor C, UniProt Q8CI19), 2 copies

EC: 2.7.10.1
Evidence: biological system reconstruction evidence based on orthology evidence used in manual assertion (ECO:0005544)
References: PMID 15207811, PMID 16279938, PMID 10806482, PMID 11297552